# Thiocyanate
KEGG compound C23224
Also called: R-SCN

Pathways
- Glucosinolate biosynthesis (map00966)
